Data on one enzyme class from the literature (BRENDA)
Reaction: D-arabinose + NAD(P)+ = D-arabinono-1,4-lactone + NAD(P)H + H+

Kim, S.T.; Huh, W.K.; Kim, J.Y.; Hwang, S.W.; Kang, S.O. D-Arabinose dehydrogenase and biosynthesis of erythroascorbic acid in Candida albicans (1996), Biochim. Biophys. Acta, 1297, 1-8.
Organisms: Candida albicans
Natural substrates and products: D-arabinose + NAD(P)+ -> D-arabino-1,4-lactone + NAD(P)H
Substrates and products: L-fucose + NADP+ -> 6-deoxy-L-galactono-1,4-lactone + NADPH + H+; L-galactose + NADP+ -> L-galactono-1,4-lactone + NADPH + H+; L-xylose + NADP+ -> L-xylono-1,4-lactone + NADPH
Cofactors: NADP+
Inhibitors (-): Cu2+; Fe2+; Hg2+; Mg2+; Mn2+; NADPH (competitive to NADP+); Zn2+
Ki: 0.0786 mM for NADPH
KM: 0.0446 mM for NADP+; 28.9 mM for L-fucose; 29.9 mM for D-arabinose; 37.1 mM for L-Xylose; 60 mM for D-arabinose; 91.3 mM for L-galactose
Localisation: cytoplasm
Subunits: monomer (1 * 42000, SDS-PAGE)
Molecular weight: 41000 Da (gel filtration); 42000 Da (1 * 42000, SDS-PAGE)
pH optimum: 8
Temperature optimum: 30 °C

Cline, A.L.; Hu, A.S.L. The isolation of three sugar dehydrogenases from a pseudomonad (1965), J. Biol. Chem., 240, 4488-4492.
Organisms: Pseudomonas sp., Pseudomonas sp. G6
Natural substrates and products: D-arabinose + NAD(P)+ -> D-arabino-1,4-lactone + NAD(P)H [Pseudomonas sp., Pseudomonas sp. G6]
Cofactors: NAD+ (NADP+ and NAD+ equally effective) [Pseudomonas sp.]; NADP+ (NADP+ and NAD+ equally effective) [Pseudomonas sp.]
Specific activity: 1350 µmol/min/mg [Pseudomonas sp.]
Localisation: cytoplasm [Pseudomonas sp.]
Temperature optimum: 24 °C (assay at) [Pseudomonas sp.]
Thermal stability: 50 °C (after 10 min 90% of maximal activity retained) [Pseudomonas sp.]
Storage: -20°C, acetone-dried cells retain full activity for extended periods of time [Pseudomonas sp.]; 4°C, stable as ammonium sulfate precipitate [Pseudomonas sp.]; frozen, purified enzyme stable for many months [Pseudomonas sp.]; lyophilized, purified enzyme stable for many months [Pseudomonas sp.]

Cline, A.L.; Hu, A.S.L. Enzymatic characterization and comparison of three sugar dehydrogenases from a pseudomonad (1965), J. Biol. Chem., 240, 4493-4497.
Organisms: Pseudomonas sp., Pseudomonas sp. G6
Natural substrates and products: D-arabinose + NAD(P)+ -> D-arabino-1,4-lactone + NAD(P)H (specific for sugars of the optical configuration of L-galactose) [Pseudomonas sp.]
Substrates and products: D-arabinose + NAD(P)+ -> D-arabino-1,4-lactone + NAD(P)H (alpha-anomer preferred) [Pseudomonas sp.]; D-arabinose + NAD+ <=> D-arabinono-1,4-lactone + NADH + H+ [Pseudomonas sp.]; L-colitose + NAD(P)+ -> 3,6-dideoxy-L-galactono-1,5-lactone + NAD(P)H (i.e. 3,6-dideoxy-L-galactose) [Pseudomonas sp.]; L-fucose + NADP+ -> 6-deoxy-L-galactono-1,4-lactone + NADPH + H+ (i.e. 6-deoxy-L-galactose) [Pseudomonas sp.]; L-galactose + NADP+ -> L-galactono-1,4-lactone + NADPH + H+ (beta-anomer preferred) [Pseudomonas sp.]
Cofactors: NAD+ (the affinity for NADP+ is considerably higher) [Pseudomonas sp.]; NADP+ [Pseudomonas sp.]
KM: 0.82 mM for D-arabinose [Pseudomonas sp.]; 2.3 mM for NADP+ [Pseudomonas sp.]; 22 mM for NAD+ [Pseudomonas sp.]
Localisation: cytoplasm [Pseudomonas sp.]
pH optimum: 8-8.5 [Pseudomonas sp.]
pH range: 7.3-9.2 (about 80% of maximal activity at pH 7.3 and 9.2) [Pseudomonas sp.]
Temperature optimum: 23 °C (assay at) [Pseudomonas sp.]

Cline, A.L.; Hu, A.S.L. Some physical properties of three sugar dehydrogenases from a pseudomonad (1965), J. Biol. Chem., 240, 4498-4502.
Organisms: Pseudomonas sp., Pseudomonas sp. G6
Natural substrates and products: D-arabinose + NAD(P)+ -> D-arabino-1,4-lactone + NAD(P)H [Pseudomonas sp., Pseudomonas sp. G6]
Cofactors: NAD+ [Pseudomonas sp.]; NADP+ [Pseudomonas sp.]
KM: 2.2 mM for NADP+ [Pseudomonas sp.]
Localisation: cytoplasm [Pseudomonas sp.]
Subunits: x * 20000, sedimentation analysis in 4.2 M guanidinium chloride, presence of subunits of unequal size might be possible [Pseudomonas sp.]
Molecular weight: 20000 Da (x * 20000, sedimentation analysis in 4.2 M guanidinium chloride, presence of subunits of unequal size might be possible) [Pseudomonas sp.]; 50000 Da (gel filtration) [Pseudomonas sp.]; 104000 Da (sedimentation analysis in EDTA/phosphate buffer) [Pseudomonas sp.]
Thermal stability: 58 °C (half-life of 20 s is increased to 80 s in presence of cofactor, in both cases biphasic inactivation curve) [Pseudomonas sp.]

Metzger, R.P.; Wick, A.N. Partial purification of rat liver D-arabinose dehydrogenase (1967), Biochem. Biophys. Res. Commun., 26, 742-747.
Organisms: Rattus norvegicus
Natural substrates and products: D-arabinose + NAD(P)+ -> D-arabino-1,4-lactone + NAD(P)H
Cofactors: NADP+
KM: 0.000061 mM for NADP+; 53 mM for D-arabinose
Localisation: cytoplasm
Source tissue: liver
pH optimum: 9.4

Gonzalez, E.; Fernandez, M.R.; Marco, D.; Calam, E.; Sumoy, L.; Pares, X.; Dequin, S.; Biosca, J.A. Role of Saccharomyces cerevisiae oxidoreductases Bdh1p and Ara1p in the metabolism of acetoin and 2,3-butanediol (2010), Appl. Environ. Microbiol., 76, 670-679.
Organisms: Saccharomyces cerevisiae
Function: malfunction (a double mutant DELATbdh1 and DELTA ara1 strain still produces (2S,3S)-2,3-butanediol and meso-2,3-butanediol suggesting only a minor role of Ara1p in the production of 2,3-butanediol)

Hu, X.Q.; Guo, P.C.; Ma, J.D.; Li, W.F. Structures of Saccharomyces cerevisiae D-arabinose dehydrogenase Ara1 and its complex with NADPH: implications for cofactor-assisted substrate recognition (2013), Acta Crystallogr. Sect. F, 69, 1190-1195.
Organisms: Saccharomyces cerevisiae
Natural substrates and products: D-arabinose + NADP+ -> D-arabinono-1,4-lactone + NADPH + H+
Cofactors: NADPH
Subunits: homodimer (x-ray crystallography)
Crystal structure: apo and NADPH-complexed enzyme forms, hanging drop vapor diffusion method, using 25% (w/v) polyethylene glycol 3350, 0.1 M HEPES pH 7.5
Cloning: expressed in Escherichia coli BL21(DE3) cells
Purification: Ni-NTA column chromatography and Superdex 200 gel filtration

Enzyme: EC 1.1.1.117: D-arabinose 1-dehydrogenase [NAD(P)+].
Class: Oxidoreductases > Acting on the CH-OH group of donors > With NAD+ or NADP+ as acceptor
Synonyms: ARA1, D-arabinose dehydrogenase, dehydrogenase, D-arabinose (nicotinamide adenine dinucleotide (phosphate))
BRENDA pathways: degradation of pentoses
KEGG pathways: Ascorbate and aldarate metabolism
Cline 1965a, Protein: G6 [Pseudomonas sp., Pseudomonas sp. G6]
Cline 1965b, Protein: G6 [Pseudomonas sp., Pseudomonas sp. G6]
Cline 1965c, Protein: G6 [Pseudomonas sp., Pseudomonas sp. G6]
Hu 2013, Protein: ARA1 (P38115)
Hu 2013, Names used: ARA1; D-arabinose dehydrogenase